Retinaldehyde
Naja mossambica, Comparative Toxicogenomics Database, MeSH D012172

Effects on cell and tissue processes:
- Retinaldehyde results in decreased calcium-dependent phospholipase A2 activity, in Venoms (PMID 3218613)
